GW 7845
Homo sapiens, Comparative Toxicogenomics Database, MeSH C401311

Interactions in context:
- GW 7845 inhibits the reaction [Lipopolysaccharides results in increased secretion of TNF protein] (PMID 12670479)
